beryllium trifluoride
Mus musculus, Comparative Toxicogenomics Database, MeSH C056920

Beryllium trifluoride results in decreased activity of protein:
- Pdxp, Pgp (PMID 24338473)
